EC 3.1.4.13: serine-ethanolaminephosphate phosphodiesterase (BRENDA)
Reaction: serine phosphoethanolamine + H2O = serine + Ethanolamine phosphate
Class: Hydrolases > Acting on ester bonds > Phosphoric-diester hydrolases
Synonyms: phosphodiesterase, serine-ethanolamine phosphate, serine-ethanolamine phosphate phosphodiesterase, serine ethanolamine phosphodiester phosphodiesterase, SEP diesterase
KEGG pathways: Glycerophospholipid metabolism

Protein in Gallus gallus: studied in [Hagerman 1965, Chalovich 1980]
Natural substrates and products in Gallus gallus: L-serine-phosphoethanolamine + H2O -> ? [Hagerman 1965, Chalovich 1980]
Substrates and products in Gallus gallus: bis L-serine phosphate + H2O -> ? (4% relative activity to L-serine-phosphoethanolamine) [Hagerman 1965]; bis-(4-nitrophenyl) phosphate + H2O -> ? (8% relative activity to L-serine-phosphoethanolamine) [Hagerman 1965]; bis-ethanolamine phosphate + H2O -> ? (37% relative activity to L-serine-phosphoethanolamine) [Hagerman 1965]; D-lombricine + H2O -> ? (37% relative activity to L-serine-phosphoethanolamine) [Hagerman 1965]; D-serine-phosphoethanolamine + H2O -> D-serine + ethanolamine phosphate (131% relative activity to L-serine-phosphoethanolamine) [Hagerman 1965]; L-lombricine + H2O -> ? (58% relative activity to L-serine-phosphoethanolamine) [Hagerman 1965]; L-serine-phosphoethanolamine + H2O -> L-serine + ethanolamine phosphate [Hagerman 1965, Chalovich 1980]; L-threonine-phosphoethanolamine + H2O -> L-threonine + ethanolamine phosphate (70% relative activity to L-serine-phosphoethanolamine) [Hagerman 1965]
Metals and ions in Gallus gallus: no requirement for Ca2+ or Mg2+ [Hagerman 1965]
KM in Gallus gallus: 2.2 mM for D-serine-phosphoethanolamine [Hagerman 1965]; 3.6 mM for L-serine ethanolamine phosphate [Hagerman 1965]; 8.8 mM for L-threonine-phosphoethanolamine [Hagerman 1965]
Specific activity in Gallus gallus: 3.83 µmol/min/mg [Hagerman 1965]
Localisation in Gallus gallus: microsome [Chalovich 1980]
Source tissue in Gallus gallus: blood (trace amounts) [Hagerman 1965]; heart (trace amounts) [Hagerman 1965]; intestine (trace amounts) [Hagerman 1965]; kidney [Hagerman 1965]; lung (trace amounts) [Hagerman 1965]; muscle (trace amounts in breast muscle) [Hagerman 1965]; oviduct (trace amounts) [Hagerman 1965]; muscle [Chalovich 1980]
pH optimum in Gallus gallus: 9.5 [Hagerman 1965]
pH range in Gallus gallus: 6.5-11.5 [Hagerman 1965]
Storage in Gallus gallus: -20°C, at any stage of fractionation, without loss of activity, up to 9 months [Hagerman 1965]

References:
[Hagerman 1965] Hagerman, D.D.; Rosenberg, H.; Ennor, A.H.; Schiff, P.; Inoue, S. The isolation and properties of chicken kidney serine ethanolamine phosphate phosphodiesterase (1965), J. Biol. Chem., 240, 1108-1112.
[Chalovich 1980] Chalovich, J.M.; Barany, M. Serine ethanolamine phosphate in avian muscular dystrophy: mechanism of accumulation in dystrophic muscle and relationship to phospholipid synthesis (1980), Arch. Biochem. Biophys., 199, 615-625.